Pathway figure: Application of SysPTM tools
Paper: SysPTM: A Systematic Resource for Proteomic Research on Post-translational Modifications. Hong Li, et al. Mol Cell Proteomics. 2009 Aug;8(8):1839-1849. PMC2722767, F3
Text mining of the figure suggests these Homo sapiens genes: PROC, CER1, WNT11, APC, CTNNB1, RHOA, ROCK2, SMAD4, SMAD3, NLK

Caption: Application of SysPTM tools. A, PTM pathway diagram showing five types of frequent modifications on proteins in the human Wnt signaling pathway. B, evolutionary conservation of human phosphoproteins and non-phosphoproteins, based on percent identities with orthologs from 19 other species. C, PTM position cluster on human RPB1 predicted by PTMCluster. This cluster ranges from amino acid 1836 to 1924, with red characters representing phosphosites recorded in SysPTM-A and blue characters representing phosphosites uniquely recorded in SysPTM-B. Consensus heptapeptide YSPTSP repeats are underlined. Note that many phosphosites occur at Ser-2 or Ser-5 of these repeats.
